Pathway: L-fucose degradation
Organism: Escherichia coli O6:H1 (strain CFT073 / ATCC 700928 / UPEC)

Class: Carbohydrate degradation

Sub-pathway: L-lactaldehyde and glycerone phosphate from L-fucose
Step 1 of 3: L-fucose isomerase, gene fucI (c3371), UniProt Q8FEE7, EC 5.3.1.25
  L-fucose = L-fuculose [RHEA:17233]
  Cofactors: Mn(2+)
  Location: Cytoplasm
  Function: Converts the aldose L-fucose into the corresponding ketose L-fuculose.
  Evidence for the pathway: by sequence model
Step 3 of 3: L-fuculose phosphate aldolase, gene fucA (c3368), UniProt Q8FEF0, EC 4.1.2.17
  L-fuculose 1-phosphate = (S)-lactaldehyde + dihydroxyacetone phosphate [RHEA:12933]
  Cofactors: Zn(2+)
  Function: Involved in the degradation of L-fucose and D-arabinose. Catalyzes the reversible cleavage of L-fuculose 1-phosphate (Fuc1P) to yield dihydroxyacetone phosphate (DHAP) and L-lactaldehyde.
  Evidence for the pathway: by sequence model
